Ciliary IFT80 balances canonical versus non-canonical hedgehog signalling for osteoblast differentiation - PMID:26996322 - KRC
GO-CAM causal activity model. Organism: Mus musculus.
Gene products: Ift80, Smo

Steps, upstream to downstream:
1. activity of Ift80 [PMID 26996322]
   occurs in: 9+0 non-motile cilium (part of preosteoblast) [PMID 26996322]
   part of: non-motile cilium assembly (occurs in preosteoblast) [PMID 26996322]

2. activity of Ift80 [PMID 26996322]
   is causally upstream of or within step 3 (skeletal system development) [PMID 26996322]

3. skeletal system development
   occurs in: bone [PMID 26996322]

4. activity of Ift80 [PMID 26996322]
   is causally upstream of or within step 5 (receptor localization to non-motile cilium) [PMID 26996322]

5. receptor localization to non-motile cilium
   input: Smo (active in 9+0 non-motile cilium (part of preosteoblast)) [PMID 26996322]
   occurs in: preosteoblast [PMID 26996322]

6. activity of Ift80 [PMID 26996322]
   is causally upstream of or within step 7 (smoothened signaling pathway) [PMID 26996322]

7. smoothened signaling pathway
   occurs in: preosteoblast [PMID 26996322]

8. activity of Ift80 [PMID 26996322]
   is causally upstream of or within step 9 (osteoblast differentiation) [PMID 26996322]

9. osteoblast differentiation
   occurs in: preosteoblast [PMID 26996322]

10. activity of Ift80 [PMID 26996322]
   is causally upstream of or within step 11 (osteoblast proliferation) [PMID 26996322]

11. osteoblast proliferation
   occurs in: osteoblast [PMID 26996322]

12. activity of Ift80 [PMID 26996322]
   is causally upstream of or within step 13 (bone mineralization involved in bone maturation) [PMID 26996322]

13. bone mineralization involved in bone maturation
   occurs in: bone [PMID 26996322]
Other statements:
- Ift80 (active in ciliary basal body (part of preosteoblast)) [PMID 26996322]